L-asparagine biosynthesis in Streptococcus equi subsp. zooepidemicus (strain MGCS10565)

Class: Amino-acid biosynthesis

Sub-pathway: L-asparagine from L-aspartate (ammonia route)
Step 1 of 1: Aspartate--ammonia ligase, gene asnA (Sez_0574), UniProt B4U1S6, EC 6.3.1.1
  L-aspartate + NH4(+) + ATP = L-asparagine + AMP + diphosphate + H(+) [RHEA:11372]
  Location: Cytoplasm
  Evidence for the pathway: by sequence model
